A drug

Properties
Type: Peptide Monoclonal antibody
Sequence: (Heavy chain) EVQLVESGGG LVQPGGSLRL SCAASGFTFS SYMMSWVRQA PGKGLEWVAT ISGGGANTYY PDSVKGRFTI SRDNAKNSLY LQMNSLRAED TAVYYCARQL YYFDYWGQGT TVTVSSASTK GPSVFPLAPC SRSTSESTAA LGCLVKDYFP EPVTVSWNSG ALTSGVHTFP AVLQSSGLYS LSSVVTVPSS SLGTKTYTCN VDHKPSNTKV DKRVESKYGP PCPPCPAPEF LGGPSVFLFP PKPKDTLMIS RTPEVTCVVV DVSQEDPEVQ FNWYVDGVEV HNAKTKPREE QFNSTYRVVS VLTVLHQDWL NGKEYKCKVS NKGLPSSIEK TISKAKGQPR EPQVYTLPPS QEEMTKNQVS LTCLVKGFYP SDIAVEWESN GQPENNYKTT PPVLDSDGSF FLYSRLTVDK SRWQEGNVFS CSVMHEALHN HYTQKSLSLS LG (Light chain) DIQMTQSPSS LSASVGDRVT ITCLASQTIG TWLTWYQQKP GKAPKLLIYT ATSLADGVPS RFSGSGSGTD FTLTISSLQP EDFATYYCQQ VYSIPWTFGG GTKVEIKRTV AAPSVFIFPP SDEQLKSGTA SVVCLLNNFY PREAKVQWKV DNALQSGNSQ ESVTEQDSKD STYSLSSTLT LSKADYEKHK VYACEVTHQG LSSPVTKSFN RGEC (Disulfide bridge: H22-H96, H130-L214, H143-H199, H222-H'222, H225-H'225, H257-H317, H363-H421, H'22-H'96, H'130-L'214, H'143-H'199, H'257-H'317, H'363-H'421, L23-L88, L134-L194, L'23-L'88, L'134-L'194)

Efficacy
Antineoplastic, Immunomodulator

Targets
PDCD1 (PD1, CD279)

Pathways of the targets
Cell adhesion molecule (CAM) interaction (hsa04514)
T cell receptor signaling pathway (hsa04660)
PD-L1 expression and PD-1 checkpoint pathway in cancer (hsa05235)

Class
Antineoplastic
DG02938  Immune checkpoint inhibitor

This drug is Camrelizumab (INN).
KEGG drug D13234

Classification
Anatomical Therapeutic Chemical (ATC) classification > L ANTINEOPLASTIC AND IMMUNOMODULATING AGENTS > L01 ANTINEOPLASTIC AGENTS > L01F MONOCLONAL ANTIBODIES AND ANTIBODY DRUG CONJUGATES > L01FF PD-1/PD-L1 (Programmed cell death protein 1/death ligand 1) inhibitors > L01FF14 Camrelizumab
Drug groups > Antineoplastic > DG02938  Immune checkpoint inhibitor
Target-based classification of drugs > Cell surface molecules and ligands > Other cell surface molecules > Immune checkpoints > PDCD1 (PD1, CD279)

Comment
ATC code: L01FF14

Cross-references
CAS: 1798286-48-2
PubChem: 523033185
» Japanese version   » Back
